Organism: Plasmodium falciparum 3D7
Source: Malaria Parasite Metabolic Pathways (MPMP)

Roles in the map and the genes that fill them:
- Adenosine deaminase (EC 3.5.4.4): PF3D7_1029600 (adenosine deaminase)
- anti-codon binding domain protein: PF3D7_1132300 (nucleic acid binding protein, putative)
- Cytidine deaminase (EC 3.5.4.5): PF3D7_1204600 (cytidine deaminase, putative); PF3D7_1349400 (cytidine and deoxycytidylate deaminase, putative)
- Dihydrouridine synthase (EC 1.3.1.89): PF3D7_0918800 (dihydrouridine synthase, putative); PF3D7_1408900 (tRNA-dihydrouridine synthase, putative)
- D-tyrosyl-tRNA deacylase (EC 3.1.1.96): PF3D7_1108200 (D-tyrosyl-tRNA(Tyr) deacylase)
- L-threonylcarbamoyladenylate synthase (EC 2.6.99.4): PF3D7_0408900 (tRNA N6-adenosine threonylcarbamoyltransferase)
- L-threonylcarbamoyladenylate synthase (EC 2.7.7.87): PF3D7_1203500 (threonylcarbamoyl-AMP synthase, putative)
- methyltransferase: PF3D7_1130600
- multifunctional methyltransferase subunit TRM112, putative (EC 2.1.1.32): PF3D7_1407500
- Pseudouridine synthase (EC 4.2.1.70): PF3D7_0211900 (pseudouridine synthase)
- Queuine tRNA-ribosyltransferase (EC 2.4.2.29): PF3D7_0717400 (queuine tRNA-ribosyltransferase, putative); PF3D7_1242200 (queuine tRNA-ribosyltransferase, putative); PF3D7_1434100 (queuine tRNA-ribosyltransferase, putative)
- RNAse II (EC 3.1.27.1): PF3D7_0906000 (exoribonuclease II)
- RNAse P (EC 3.1.26.5): PF3D7_0709600 (ribonucleases P/MRP protein subunit POP1, putative); PF3D7_1327200 (ribonuclease P protein subunit RPR2, putative)
- RNAse Z (EC 3.1.26.11): PF3D7_0723700 (metallo-hydrolase/oxidoreductase, putative); PF3D7_1465300 (tRNA 3'-trailer sequence RNase, putative)
- RNAse Z (EC 3.5.2.6): PF3D7_1474300 (DNA repair metallo-beta-lactamase protein, putative)
- RNAseP (EC 3.1.26.5): PF3D7_0916200 (mitochondrial ribonuclease p catalytic subunit, putative)
- tRNA (5-methylaminomethyl-2-thiouridylate)-methyltransferase (EC 2.1.1.61): PF3D7_1019800 (tRNA methyltransferase, putative); PF3D7_1028000 (methyltransferase, putative)
- tRNA (adenine58-N1)-methyltransferase (EC 2.1.1.220): PF3D7_0912800 (tRNA (adenine(58)-N(1))-methyltransferase non-catalytic subunit TRM6, putative); PF3D7_1315700 (tRNA (adenine(58)-N(1))-methyltransferase catalytic subunit TRM61, putative); PF3D7_1332500 (SAM-dependent RNA methyltransferase, putative)
- tRNA (cytosine-5-)-methyltransferase (EC 2.1.1.29): PF3D7_0704200 (RNA cytosine C(5)-methyltransferase, putative); PF3D7_1111000 (RNA cytosine c(5)-methyltransferase nsun2)
- tRNA (guanine(26)-n(2))-dimethyltransferase, putative (EC 2.1.1.216): PF3D7_1319300
- tRNA (guanine-N1-)-methyltransferase (EC 2.1.1.31): PF3D7_1119100 (tRNA m(1)G methyltransferase, putative)
- tRNA (guanine-N7-)-methyltransferase (EC 2.1.1.33): PF3D7_1127300 (tRNA (guanine-N(7)-)-methyltransferase, putative); PF3D7_1248100 (methyltransferase, putative)
- tRNA (uracil-5-)-methyltransferase (EC 2.1.1.35): PF3D7_1133800 (RNA (uracil-5-)methyltransferase, putative); PF3D7_1306300 (SAM dependent methyltransferase, putative)
- tRNA guanosine-2'-O-methyltransferase (EC 2.1.1.34): PF3D7_1030700 (RNA methyltransferase, putative); PF3D7_1343200 (tRNA guanosine-2'-O-methyltransferase, putative); PF3D7_1432500 (RNA methyltransferase, putative)
- tRNA pseudouridine synthase: PF3D7_0211900 (pseudouridine synthase)
- tRNA pseudouridine synthase (EC 5.4.99.12): PF3D7_0511500 (RNA pseudouridylate synthase, putative); PF3D7_0516300 (tRNA pseudouridine synthase, putative); PF3D7_0730100 (tRNA pseudouridine synthase D, putative); PF3D7_0804600 (tRNA pseudouridine synthase, putative); PF3D7_0908700 (tRNA pseudouridine synthase, putative); PF3D7_1018000 (tRNA pseudouridine synthase, putative); PF3D7_1035000 (U2 snRNA/tRNA pseudouridine synthase, putative); PF3D7_1228500 (RNA pseudouridylate synthase, putative)
- tRNAHis guanylyltransferase: PF3D7_0723000 (tRNAHis guanylyltransferase, putative)
- tRNA-nucleotidyltransferase (EC 2.7.7.72): PF3D7_1120500 (tRNA nucleotidyltransferase, putative)

The pathway described above is: tRNA modifications

Category: Genetic Information Processing > Transcription - RNA modification and degradation
